Graphical summary of the results
MnTE-2-PyP Treatment, or NOX4 Inhibition, Protects against Radiation-Induced Damage in Mouse Primary Prostate Fibroblasts by Inhibiting the TGF-Beta 1 Signaling Pathway. Arpita Chatterjee, et al. Radiat Res. ;187(3):367-381. PMC5567913, F9

Graphical summary of the results. Radiation activates latent TGF-β1 by detaching it from the latency-associated protein (LAP). Activated TGF-β1 binds to TGF-βR2. TGF-βR1 then binds to TGF-βR2. Heterodimerized TGF-β receptors then phosphorylate SMAD2 and SMAD3 in the cytosol. Phosphorylated SMADs then localize to the nucleus after dimerizing with SMAD4. pSMAD2-SMAD4 and pSMAD3-SMAD4 then bind to the promoter region of their target genes and initiate profibrotic and senescence-inducing gene expression. Inhibition of NOX4 inhibits expression of extracellular TGF-b1 and total SMAD3 as well as phosphorylation of SMAD2. MnTE-2-PyP (T2E) inhibits expression of TGF-βR2, SMAD2, SMAD3, SMAD4 and the phosphorylation of SMAD2. As a result, in both of the conditions, inhibition of NOX4 and T2E treatment, profibrotic- and senescence-inducing gene expression is inhibited. As a consequence, inhibition of NOX4 or MnTE-2-PyP-treated irradiated cells become protected from radiation-induced fibrosis and senescence.

Candidate Homo sapiens genes, from OCR of the figure and alias matching: LAP, NOX4, SMAD2, TBR1, SMAD3, SMAD4
